Class: enzyme

Ligands:
- BI-2536 (inhibitor, inhibition; pIC50 8.1; human; PMID 17291758)
- onvansertib (inhibitor, inhibition; pIC50 5.0; human; PMID 21470862)

Target: polo like kinase 3
Family: Polo-like kinase (PLK) family
Genes: human PLK3; mouse Plk3; rat Plk3